Organism: Aeromonas salmonicida (strain A449)

Sub-pathway: (S)-tetrahydrodipicolinate from L-aspartate
Step 4 of 4: 4-hydroxy-tetrahydrodipicolinate reductase, gene dapB (ASA_1647), UniProt A4SLF8, EC 1.17.1.8
  (S)-2,3,4,5-tetrahydrodipicolinate + NAD(+) + H2O = (2S,4S)-4-hydroxy-2,3,4,5-tetrahydrodipicolinate + NADH + H(+) [RHEA:35323]
  (S)-2,3,4,5-tetrahydrodipicolinate + NADP(+) + H2O = (2S,4S)-4-hydroxy-2,3,4,5-tetrahydrodipicolinate + NADPH + H(+) [RHEA:35331]
  Location: Cytoplasm
  Function: Catalyzes the conversion of 4-hydroxy-tetrahydrodipicolinate (HTPA) to tetrahydrodipicolinate.
  Evidence for the pathway: by sequence model

Sub-pathway: LL-2,6-diaminopimelate from (S)-tetrahydrodipicolinate (succinylase route)
Step 1 of 3: 2,3,4,5-tetrahydropyridine-2,6-dicarboxylate N-succinyltransferase, gene dapD (ASA_3164), UniProt A4SQI5, EC 2.3.1.117
  (S)-2,3,4,5-tetrahydrodipicolinate + succinyl-CoA + H2O = (S)-2-succinylamino-6-oxoheptanedioate + CoA [RHEA:17325]
  Location: Cytoplasm
  Evidence for the pathway: by sequence model
Step 3 of 3: Succinyl-diaminopimelate desuccinylase, gene dapE (ASA_2887), UniProt A4SPS7, EC 3.5.1.18
  N-succinyl-(2S,6S)-2,6-diaminopimelate + H2O = (2S,6S)-2,6-diaminopimelate + succinate [RHEA:22608]
  Cofactors: Zn(2+), Co(2+)
  Function: Catalyzes the hydrolysis of N-succinyl-L,L-diaminopimelic acid (SDAP), forming succinate and LL-2,6-diaminopimelate (DAP), an intermediate involved in the bacterial biosynthesis of lysine and meso-diaminopimelic acid, an essential component of bacterial cell walls.
  Evidence for the pathway: by sequence model

Sub-pathway: DL-2,6-diaminopimelate from LL-2,6-diaminopimelate
Step 1 of 1: Diaminopimelate epimerase, gene dapF (ASA_3680), UniProt A4SRW9, EC 5.1.1.7
  (2S,6S)-2,6-diaminopimelate = meso-2,6-diaminopimelate [RHEA:15393]
  Location: Cytoplasm
  Evidence for the pathway: by sequence model

Pathway: L-lysine biosynthesis via DAP pathway (amino-acid biosynthesis) in Aeromonas salmonicida (strain A449).
